Pathway figure: Schematic diagram representing that TIPE regulates DcR3 expression and function by activating the PI3K/AKT signaling pathway in CRC
Paper: TIPE Regulates DcR3 Expression and Function by Activating the PI3K/AKT Signaling Pathway in CRC. Mengya Zhong, et al. Front Oncol. 2020;10:623048. PMC7943851, F7

Caption: Schematic diagram representing that TIPE regulates DcR3 expression and function by activating the PI3K/AKT signaling pathway in CRC. The solid line indicates direct regulation, the dashed line indicates indirect influence.
